Reaction: H2O2 (MNXM732620) + S-1-propenyl-L-cysteine sulfoxide (MNXM739403) = O2 (MNXM735438) + S-allylcysteine (MNXM740651) + H2O (WATER)
Mass and charge balanced.

The same reaction in each source database:
- ModelSEED: H2O + O2 + S-Allyl-L-cysteine = H2O2 + PRENSCO

Names: RXN-8910.c
EC numbers: 1.1.3.-
Source identifiers: ModelSEED rxn25226
MetaNetX MNXR177350
